MNXR130869: lactoylglutathione lyase

Reaction: 2,4-Dimethylphenylglyoxal + glutathione = 2,4-Dimethyl-S-mandelylglutathione
Not balanced or not checked.
Compounds:
- 2,4-Dimethylphenylglyoxal (MNXM164084; sabiorkM:25832)
- glutathione (MNXM490899; chebi:57925), C10H16N3O6S, charge -1, SMILES [NH3+][C@@H](CCC(=O)N[C@@H](CS)C(=O)NCC(=O)[O-])C(=O)[O-]
- 2,4-Dimethyl-S-mandelylglutathione (MNXM165614; sabiorkM:27115)
EC numbers: 4.4.1.5 (lactoylglutathione lyase)

The same reaction in each source database:
- SABIO-RK 11869: Reduced glutathione + 2,4-Dimethylphenylglyoxal = 2,4-Dimethyl-S-mandelylglutathione
